Category: adult T-cell leukaemia/lymphoma
Organism: Homo sapiens
Source: CancerGeneCensus, tumour types somatic

Members (2):
1. CCR4, CCR7